# Gabaculine
KEGG compound C12110
Also called: 3-Amino-2,3-dihydrobenzoic acid

[Properties]
* Formula: C7H9NO2
* Exact mass: 139.0633
* Mol weight: 139.15

[Cross-references]
* CAS: 87980-11-8
* PubChem: 14257
* ChEBI: 29585
* J-GLOBAL: J12.403F
